1-phosphatidylinositol 4,5-bisphosphate phosphodiesterase delta-4 (gene PLCD4, UniProt P21671, HMDBP12096); also called PLC-85, Phosphoinositide phospholipase C-delta-4, Phospholipase C-delta-2, Phospholipase C-delta-4, PLC-delta-2, PLC-delta-4

Organism: Bos taurus
EC: 3.1.4.11
Specific function: Hydrolyzes the phosphatidylinositol 4,5-bisphosphate (PIP2) to generate 2 second messenger molecules diacylglycerol (DAG) and inositol 1,4,5-trisphosphate (IP3). DAG mediates the activation of protein kinase C (PKC), while IP3 releases Ca(2+) from intracellular stores. Required for acrosome reaction in sperm during fertilization, probably by acting as an important enzyme for intracellular Ca(2+) mobilization in the zona pellucida-induced acrosome reaction. May play a role in cell growth. Modulates the liver regeneration in cooperation with nuclear PKC. Overexpression up-regulates the Erk signaling pathway and proliferation (By similarity).
Domains: C2 (PF00168), PH (PF00169), efhand_like (PF09279), PI-PLC-X (PF00388), PI-PLC-Y (PF00387)

Reactions:
1-phosphatidyl-1D-myo-inositol 4,5-bisphosphate + Water = myo-Inositol 1,4,5-trisphosphate + DG(22:6(4Z,7Z,10Z,13Z,16Z,19Z)/22:6(4Z,7Z,10Z,13Z,16Z,19Z)/0:0) (experimental data)
1-Phosphatidyl-D-myo-inositol 4,5-bisphosphate + Water = myo-Inositol 1,4,5-trisphosphate + 1,2-Diacyl-sn-glycerol (experimental data; R03435)

Pathways:
AGE-RAGE signaling pathway in diabetic complications (map04933); Calcium signaling pathway (map04020); Inositol phosphate metabolism (map00562); Phosphatidylinositol signaling system (map04070); Thyroid hormone signaling pathway (map04919)

Associated metabolites:
Diacylglycerol

Gene Ontology:
Biological process: acrosome reaction; phosphatidylinositol metabolic process; lipid catabolic process; intracellular signal transduction
Cellular component: endoplasmic reticulum; nucleus; membrane
Molecular function: G-protein alpha-subunit binding; calcium ion binding; phosphatidylinositol phospholipase C activity

References:
PMID 2753038, PMID 15219862